Candidate Homo sapiens genes, from OCR of the figure and alias matching: IRS1, PDK1, AKT2, AKT1, IGF1, PTEN, PDK2, IST1

Caption: The insulin signaling pathways of mammals, D. melanogaster and C. elegans, respectively are shown from top to bottom. All of the pathways are triggered by insulin-like peptides binding to an insulin-like receptor. The binding event triggers tyrosine phosphorylation of an insulin receptor substrate (IRS, termed chico in Drosophila). This activates the PI3K leading to recruitment of PDK1, activation of AKT and phosphorylation of a Foxo protein (daf-16 in C. elegans). Phosphorylation of the Foxo protein leads to cytoplasmic ‘tethering’ of the transcription factor in the cytoplasm limiting its nuclear entry and transcriptional activation. Foxo may be O-GlcNAc-modified at the canonic AKT site leading to nuclear entry and transcriptional activation. In mammals, overexpression of OGT leads to insulin resistance by acting downstream of PI3K to modify key signaling molecules. Studies in both mammals, fly and C. elegans indicate that O-GlcNAc cycling impacts the insulin-signaling pathway at several points downstream of PI3K signaling (indicated by the red shaded area). In C. elegans (bottom panel) knockouts of ogt-1 and oga-1, the enymes of O-GlcNAc cycling causes changes in macronutrient stores as indicated. Genetic analysis suggests that ogt-1 is epistatic to oga-1 as expected. Insulin signaling in C. elegans controls the dauer diapause, longevity, and stress reponses, all of which are impacted by O-GlcNAc cycling (See table at bottom right).
Paper: The Hexosamine Signaling Pathway: O-GlcNAc cycling in feast or famine. John A. Hanover, et al. Biochim Biophys Acta. ;1800(2):80. PMC2815088, Figure 4
Pathway figure: The Hexosamine Signaling Pathway
